MNXR182645: Digalactosyldiacylglycerol synthase

Reaction: UDP (MNXM1102128) + 1-18:2-2-16:0-digalactosyldiacylglycerol (MNXM9562) = UDP-alpha-D-galactose (MNXM1104754) + 1-18:3-2-16:2-monogalactosyldiacylglycerol (MNXM7981)
Not balanced or not checked.
Compounds:
- UDP (MNXM1102128; chebi:58223), C9H11N2O12P2, charge -3, SMILES O=C1C=CN([C@@H]2O[C@H](COP(=O)([O-])OP(=O)([O-])[O-])[C@@H](O)[C@H]2O)C(=O)N1
- 1-18:2-2-16:0-digalactosyldiacylglycerol (MNXM9562; metacycM:CPD-8161), C49H88O15, charge 0, SMILES CCCCC/C=C\C/C=C\CCCCCCCC(=O)OC[C@H](CO[C@@H]1O[C@H](CO[C@@H]2O[C@H](CO)[C@H](O)[C@H](O)[C@H]2O)[C@H](O)[C@H](O)[C@H]1O)OC(=O)CCCCCCCCCCCCCCC
- UDP-alpha-D-galactose (MNXM1104754; chebi:66914), C15H22N2O17P2, charge -2, SMILES O=C1C=CN([C@@H]2O[C@H](COP(=O)([O-])OP(=O)([O-])O[C@H]3O[C@H](CO)[C@H](O)[C@H](O)[C@H]3O)[C@@H](O)[C@H]2O)C(=O)N1
- 1-18:3-2-16:2-monogalactosyldiacylglycerol (MNXM7981; metacycM:CPD-8078), C43H72O10, charge 0, SMILES CC/C=C\C/C=C\C/C=C\CCCCCCCC(=O)OC[C@H](CO[C@@H]1O[C@H](CO)[C@H](O)[C@H](O)[C@H]1O)OC(=O)CCCCC/C=C\C/C=C\CCCCC
EC numbers: 2.4.1.241 (digalactosyldiacylglycerol synthase)

The same reaction in each source database:
- ModelSEED rxn38955 (Digalactosyldiacylglycerol synthase; RXN-1225.c.chlamyexp.CPD-8078_CPD-8161): UDP-galactose + 6 H+ + 1-(9Z,12Z,15Z-octadecatrienoyl)-2-(7Z,10Z-hexadecadienoyl)-3-O-beta-D-galactosyl-sn-glycerol = UDP + 1-18:2-2-16:0-digalactosyldiacylglycerol
